# F420H2:quinone oxidoreductase subunit A
KEGG ortholog K22171
Symbol: fqoA
EC: 1.1.98.4

Functional classification
- KEGG Orthology (KO) > Not Included in Pathway or Brite > Unclassified: metabolism > Enzymes with EC numbers
- Enzymes > 1. Oxidoreductases > 1.1  Acting on the CH-OH group of donors > 1.1.98  With other, known, physiological acceptors > 1.1.98.4  F420H2:quinone oxidoreductase

Cross-references
- COG: COG0838
- GO: 0052755

References
- Bruggemann H et al. Structure of the F420H2:quinone oxidoreductase of Archaeoglobus fulgidus identification and overproduction of the F420H2-oxidizing subunit. Eur J Biochem 267:5810-4 (2000) doi:10.1046/j.1432-1327.2000.01657.x
